Reaction: indole-3-acetyl-1D-myo-inositol (MNXM1106758) + beta-D-galactose (MNXM112) = 5-O-(indol-3-ylacetyl-myo-inositol) D-galactoside (MNXM735229) + H2O (WATER)
Mass and charge balanced.
Compounds:
- indole-3-acetyl-1D-myo-inositol (MNXM1106758; chebi:15711), C16H19NO7, charge 0, SMILES O=C(CC1=CNC2=CC=CC=C12)O[C@@H]1[C@H](O)[C@H](O)[C@@H](O)[C@H](O)[C@H]1O
- beta-D-galactose (MNXM112; chebi:27667), C6H12O6, charge 0, SMILES OC[C@H]1O[C@@H](O)[C@H](O)[C@@H](O)[C@H]1O
- 5-O-(indol-3-ylacetyl-myo-inositol) D-galactoside (MNXM735229; metacycM:5-O-INDOL-3-YLACETYL-MYO-ETCETERA), C22H29NO12, charge 0, SMILES O=C(CC1=CNC2=C1C=CC=C2)O[C@@H]1[C@H](O)[C@H](O)[C@@H](O)[C@H](O)[C@H]1O[C@@H]1O[C@H](CO)[C@H](O)[C@H](O)[C@H]1O
- H2O (WATER; mnx:WATER), H2O, charge 0, SMILES [H]O[H]

The same reaction in each source database:
- ModelSEED: H2O + 5-O-(Indol-3-ylacetyl-myo-inositol) D-galactoside = beta D-Galactose + Indole-3-acetyl-myo-inositol

Names: RXN-3167.c

Source identifiers: ModelSEED rxn23839
MetaNetX MNXR176771
